Tropisetron
Mustela putorius furo, Comparative Toxicogenomics Database, MeSH D000077526

Interactions in context:
- Tropisetron binds to and results in decreased activity of HTR3A protein (PMID 10884508)
